Cdk2
Organism: Mus musculus
Protein name: Cyclin-dependent kinase 2

Ligands in cell-cell communication lists:
1. Rb1 (Retinoblastoma-associated protein): listed by Ding 2016